# API-32
Type: synthetic organic

Targets:
1. peptidylprolyl cis/trans isomerase, NIMA-interacting 1 [PIN1] (inhibitor, binding; pKd 6.8; human; PMID 39868498)
2. peptidylprolyl cis/trans isomerase, NIMA-interacting 1 [PIN1] (inhibitor, inhibition; pIC50 7.2; human; PMID 39868498)